Mechanism and relevant mediators associated with neuronal apoptosis and potential therapeutic targets in subarachnoid hemorrhage
The mechanism and relevant mediators associated with neuronal apoptosis and potential therapeutic targets in subarachnoid hemorrhage. Qi Tian, et al. Neural Regen Res. 2023 Feb;18(2):244-252. PMC9396483, F3

ER apoptotic pathway in neuronal apoptosis after subarachnoid hemorrhage.ER stress induced by subarachnoid hemorrhage activates three transmembrane proteins on the ER, and induces apoptosis through PEAK/EIF-2α/ATF4/CHOP, IER1 and ATF6/CHOP, respectively. Meanwhile, Ca2+ imbalance leads to a large amount of Ca2+ entering cytoplasm and mitochondria, which affects the activity of bcl-2 family proteins in mitochondria and leads to cell apoptosis. ER: Endoplasmic reticulum; UPR: unfolded protein response.
